4-hydroxy-5-methyl-3-2H-furanone (cpd15486) in ModelSEED biochemistry

formula C5H5O3, charge -1, mass 113.0; SMILES Cc1occ([O-])c1O; InChIKey LAYHAIBAHFCCKU-UHFFFAOYSA-M

Synonyms: 4-hydroxy-5-methyl-3(2H)-furanone; HMF (ambiguous); norfuraneol

MetaCyc CPD-10204; BiGG hmfurn

Formed in:
- 4-5-dihydroxy-2-3-pentanedione => H2O + H+ + 4-hydroxy-5-methyl-3-2H-furanone (rxn08340)
- (nothing) => 4-hydroxy-5-methyl-3-2H-furanone (rxn30285)
- RIBOSE => 2 H2O + H+ + 4-hydroxy-5-methyl-3-2H-furanone (rxn48068)
Consumed in:
- Formaldehyde + H+ + 4-hydroxy-5-methyl-3-2H-furanone => H2O + (2E)-ethylidene-4-hydroxy-5-methyl-3(2H)-furanone (rxn25664)
- H+ + Acetaldehyde + 4-hydroxy-5-methyl-3-2H-furanone => H2O + (2E)-2-ethylidene-4-hydroxy-5-methyl-3(2H)-furanone (rxn25665)
- H+ + Propanal + 4-hydroxy-5-methyl-3-2H-furanone => H2O + (2E)-4-hydroxy-5-methyl-2-propylidene-3(2H)-furanone (rxn25666)
- H+ + Butanal + 4-hydroxy-5-methyl-3-2H-furanone => H2O + (2E)-2-butylidene-4-hydroxy-5-methyl-3(2H)-furanone (rxn25667)
- 4-hydroxy-5-methyl-3-2H-furanone => beta-D-Fructose 1,6-bisphosphate (rxn25671)